Organisms with evidence: Escherichia coli str. K-12 substr. MG1655, Pseudomonas aeruginosa, Arabidopsis thaliana, Homo sapiens
Source: MetaCyc

Reaction steps:
1. putrescine + 2-oxoglutarate <=> 4-aminobutanal + L-glutamate (EC 2.6.1.82)
   enzyme: putrescine aminotransferase [Escherichia coli], encoded by patA (b3073); cofactors: pyridoxal 5'-phosphate; located in cytosol
2. 4-aminobutanal + NAD+ + H2O => 4-aminobutanoate + NADH + 2 H+ (EC 1.2.1.19)
   enzyme: 4-aminobutyraldehyde dehydrogenase [Pseudomonas aeruginosa], encoded by kauB (Q9HTP2)
   enzyme: γ-aminobutyraldehyde dehydrogenase [Escherichia coli], encoded by patD (b1444); located in cytosol
   enzyme: 4-aminobutyraldehyde dehydrogenase [Arabidopsis thaliana], encoded by ALDH10A9 (At3g48170); located in peroxisome
   enzyme: 4-trimethylaminobutyraldehyde dehydrogenase [Homo sapiens], encoded by ALDH9A1 (P49189)
   enzyme: aminobutyraldehyde dehydrogenase [Escherichia coli], encoded by puuC (b1300); located in cytosol
   enzyme: aminobutyraldehyde dehydrogenase, gene not recorded (protein aminobutyraldehyde dehydrogenase subunit)

Genes (6): patA, kauB, patD, ALDH10A9, ALDH9A1, puuC

Pathway name: putrescine degradation I

Identifier: PUTDEG-PWY
Synonyms: putrescine degradation
Pathway class: Putrescine Degradation
Part of: superpathway of L-arginine, putrescine, and 4-aminobutanoate degradation; superpathway of ornithine degradation
Linked pathways: putrescine -> L-arginine degradation III (arginine decarboxylase/agmatinase pathway)
Expected taxonomic range: Bacteria
